1,2-Dimethylhydrazine (part 3 of 21)
Mus musculus, Comparative Toxicogenomics Database, MeSH D019813

1,2-Dimethylhydrazine affects the expression of mRNA:
- Abhd5, Acaa1a, Acaca, Acox1, Mapda, Adam19, Adam33, Adamts9, Adap1, Adgrl1, Afdn, Agfg2, Ago2, Ago4, Aldh9a1, Alpi, Als2cl, Anapc16, Ank3, Ankhd1, Ankle2, Ankra2, Ankrd13a, Ankrd27, Ankrd40, Ankzf1, Ap1g1, Ap2m1, Aplnr, Apol7a, Appbp2, Aqr, Arap3, Arhgef6, Arid3b, Arl13b, Arl6ip6, Asb8, Aspg, Asph, Atad2b, Atf2, Atg2b, Atl2, Atm, Atp2c1, Atp8b1, Atr, Atrn, Bag6, Bcl11b, Bcl2, Bclaf1, Bcorl1, Bdh1, Bltp3b, Blzf1, Bmi1, Bnipl, Btbd10, Btbd9, Bzw1, Cad, Calm1, Calm3, Camta1, Camta2, Canx, Casp7, Cast, Ccdc116, Ccnb1, Ccnt1, Ccnyl1, Ccpg1, Ccs, Ccser2, Cd47, Cdc14a, Cdc37, Cdc40, Cdhr2, Cdk11b, Cdk12, Cdk16, Cds2, Celsr2, Cenpw, Cep164, Chd1, Chd6, Chd9, Chfr, Chka, Chmp4b, Cic, Clic6, Cln3, Cltc, Copb1, Cops7a, Creb3, Crim1, Crlf3, Csrnp1, Cttnbp2, Cuedc1, Cwc15, Cwc25, Cyb5r3, Cyp51, Dcp2, Ddc, Ints6l, Ddx3x, Ddx42, Ddx50, Dedd2, Dennd3, Denr, Dgat2, Dlg1, Dnajb1, Dnajb12, Dnajc3, Dnmbp, Dock6, Dock8, Dph3, Dsg2, Dsp, Dync1li2, Ect2, Efnb2, Efs, Eif1ad, Eif2s3x, Eif3c, Eif5b, Eif6, Elavl1, Ell, Enpp1, Entpd4, Epha4, Ercc8, Esrra, Etfdh, Evpl, Exoc3 (PMID 22206623)
- Fam107b, Fam117b, Fam149b, Fam91a1, Fancg, Fat1, Fbxl5, Fip1l1, Flnb, Fndc3b, Fntb, Foxred1, Fry, Fubp1, Fus, Fuz, G3bp1, Gabarapl1, Galnt3, Galnt7, Gas2l3, Gata6, Gcc1, Gclm, Gigyf2, Gja5, Gna11, Gnas, Gnptab, Golga3, Golga5, Golim4, Golph3, Gpatch3, Gpr107, Gramd2b, Gripap1, Grpel1, Gtf2ird1, Gtpbp2, Gvin1, H1f3, H2-K1, Heg1, Herc2, Hes2, Hip1, Hira, Hk1, Hmgb1, Hmgcs1, Hmgn5, Hnrnpab, Hnrnpdl, Hnrnpf, Hnrnpk, Homer2, Hpcal1, Ice2, Igbp1, Ing5, Ints10, Ipo7, Ipp, Irf1, Isoc1, Itga3, Itgax, Itgb6, Itsn2, Ivns1abp, Katnb1, Kctd18, Kctd20, Kdm4a, Kdm7a, Khdrbs1, Kif21a, Kif21b, Kif5b, Kifc3, Klhl8, Kmt2c, Kpna6, Kras, Krr1, Large1, Larp4b, Lasp1, Ldlr, Lemd3, Lias, Lonp2, Lrp6, Lrpap1, Lrrc28, Lrrfip1, Lss, Maco1, Map3k3, Map6, Mapk6, Mapkap1, Maz, Mcmbp, Mcoln1, Mcu, Mdfic, Mdp1, Mea1, Med18, Med25, Met, Mex3c, Slc60a1, Mfsd6, Mgat4b, Oga, Micu1, Mier1, Mindy1, Mkln1, Mon2, Morf4l1, Mras, Mrps18b, Mrrf, Mtch1, Mtf2, Mtfr1l, Mto1, Mtus1, Muc4, Bloc1s5, Mynn, Myo1a, N4bp1, Naa35, Nans, Nap1l4, Nbn, Ncapd2, Ncdn, Ncoa3, Ncoa4, Ncoa6, Ncoa7, Ncor1, Ndel1, Ndufaf4 (PMID 22206623)
- Nf1, Nfib, Nfkb1, Nhlrc2, Nosip, Nprl3, Nr2c1, Nsrp1, Nt5e, Nucks1, Nufip2, Nup188, Odc1, Or2l13, Osbpl9, P2ry2, P3h4, Pacs2, Pak1ip1, Pakap, Pan3, Pard3, Parp14, Pbrm1, Pbx1, Pcdhb17, Pcsk5, Pcyt1a, Pdcd11, Pdcd6ip, Pde4a, Pdlim5, Pex12, Pfkfb2, Pfkp, Pglyrp2, Pgm2l1, Phc1, Phf13, Phf20l1, Phf23, Phf24, Phf3, Pias1, Pidd1, Piezo2, Pigl, Pigs, Pik3c2g, Pisd, Pkd2, Plcg1, Plekha1, Plpbp, Pnpla2, Poll, Polr3g, Ppfia1, Ppil2, Ppp1r12a, Ppp2r3d, Ppp3cb, Ppp4r2, Prkd3, Prmt3, Prp2, Prrc2c, Psmd4, Psmf1, Pstk, Ptcd3, Ptpn6, Ptpre, Ptprf, Pxn, Qrich1, R3hdm1, Rab11b, Rab14, Rab43, Rab6a, Rabep1, Rad21, Rad51d, Raf1, Rasgrp4, Rassf2, Rbbp4, Rbbp9, Rbfox3, Rbl2, Rbm18, Rbm26, Rbm4b, Rcbtb2, Rcor3, Rffl, Rinl, Rnase1, Rnf123, Rnf146, Rnf19b, Rnps1, Rpn2, Rps24, Rps6ka1, Rps6kb1, Rras2, Rrbp1, Rrp1b, Rsad2, Rybp, Sat1, Sav1, Sbf2, Sbno1, Scfd1, Scml4, Sdc3, Sdc4, Sdha, Sec16b, Sec63, Sel1l, Sema3e, Senp6, Septin2, Sf1, Sf3b1, Sfswap, Sgpl1, Sgsh, Sh3pxd2b, Sik3, Sirt2, Slc16a10, Slc25a17, Slc25a33, Slc25a37, Slc25a39, Slc2a8, Slc30a5, Slc30a9, Slc35a5, Slc35c1, Slc6a7, Slc8a1, Sltm, Smarca5, Smarce1 (PMID 22206623)
- Smc1a, Smg1, Smg6, Smpd3, Snrpd3, Snx12, Snx19, Sox9, Spag9, Spef1, Spry2, Sptbn1, Sptbn4, Srek1, Srp72, Srsf10, Srsf2, Srsf3, Ssbp3, Ssr3, St13, St6galnac6, St7, Stbd1, Stk4, Strn4, Stt3a, Stx3, Stxbp5, Surf4, Syn3, Syne2, Synj2, Tab2, Tacc2, Taf4, Tanc1, Tars3, Tcf20, Tcp11l2, Tdrd3, Terf2ip, Tial1, Timm17b, Tirap, Tjp2, Tkt, Tle1, Tm7sf3, Tmc4, Tmcc3, Tmed2, Tmem108, Tmem127, Tmt1a, Tnfrsf11a, Tomm34, Tor1aip1, Tpd52, Trappc12, Trim16, Trim3, Trnau1ap, Trp53, Trp53inp1, Trpc4ap, Trpm4, Tsc1, Tsg101, Ttll5, Ttyh1, Tuba3a, Twf1, Txnrd2, Ube2q1, Ube2q2, Ube2r2, Ube4b, Ubr4, Ubr5, Usp38, Usp4, Usp47, Utp20, Vat1l, Vti1a, Wac, Wasf2, Wdr33, Wdr45b, Nsd2, Nsd3, Wipf2, Wipi2, Wscd2, Xdh, Xrn2, Ylpm1, Yme1l1, Ywhaz, Zbtb11, Zbtb14, Zbtb40, Zbtb7c, Zc3h11a, Zc3h13, Zc3h15, Zc3hav1, Zcchc2, Zdhhc24, Zdhhc8, Zfand3, Zfc3h1, Zfp24, Zfp317, Zfp608, Zfp618, Zfp7, Zfp772, Zfp84, Zftraf1, Zmym4, Zrsr2, Zwint (PMID 22206623)

1,2-Dimethylhydrazine results in increased expression of protein:
- Ccnd1, Mki67 (PMID 33190582)
- Cdkn2a (PMID 26388957)
- H2ax (PMID 38563870)

1,2-Dimethylhydrazine results in increased phosphorylation of protein:
- Akt1 (PMID 33190582)

1,2-Dimethylhydrazine results in decreased activity of protein:
- Cat (PMID 30090573)

1,2-Dimethylhydrazine affects the expression of protein:
- Hdac3 (PMID 26388957)

1,2-Dimethylhydrazine results in increased activity of protein:
- Mpo (PMID 30090573)

Interactions in context:
- Folic Acid inhibits the reaction [1,2-Dimethylhydrazine results in increased expression of AAAS mRNA] (PMID 22206623)
- [1,2-Dimethylhydrazine co-treated with Folic Acid] results in decreased expression of AACS mRNA (PMID 22206623)
- [1,2-Dimethylhydrazine co-treated with Folic Acid] results in decreased expression of AAGAB mRNA (PMID 22206623)
- [1,2-Dimethylhydrazine co-treated with Folic Acid] results in decreased expression of AAMDC mRNA (PMID 22206623)
- Folic Acid inhibits the reaction [1,2-Dimethylhydrazine results in increased expression of AAMP mRNA] (PMID 22206623)
- Folic Acid inhibits the reaction [1,2-Dimethylhydrazine results in decreased expression of AANAT mRNA] (PMID 22206623)
- Folic Acid inhibits the reaction [1,2-Dimethylhydrazine results in increased expression of AARS1 mRNA] (PMID 22206623)
- [1,2-Dimethylhydrazine co-treated with Folic Acid] results in decreased expression of ABAT mRNA (PMID 22206623)
- [1,2-Dimethylhydrazine co-treated with Folic Acid] results in increased expression of ABCA7 mRNA (PMID 22206623)
- [1,2-Dimethylhydrazine co-treated with Folic Acid] results in decreased expression of ABCB6 mRNA (PMID 22206623)
- Folic Acid inhibits the reaction [1,2-Dimethylhydrazine results in increased expression of ABCB8 mRNA] (PMID 22206623)
- [1,2-Dimethylhydrazine co-treated with Folic Acid] results in decreased expression of ABCB9 mRNA (PMID 22206623)
- Folic Acid inhibits the reaction [1,2-Dimethylhydrazine results in decreased expression of ABCC3 mRNA] (PMID 22206623)
- [1,2-Dimethylhydrazine co-treated with Folic Acid] results in increased expression of ABCC8 mRNA (PMID 22206623)
- Folic Acid inhibits the reaction [1,2-Dimethylhydrazine results in decreased expression of ABCD3 mRNA] (PMID 22206623)
- Folic Acid inhibits the reaction [1,2-Dimethylhydrazine results in increased expression of ABCD4 mRNA] (PMID 22206623)
- [1,2-Dimethylhydrazine co-treated with Folic Acid] results in increased expression of ABCE1 mRNA (PMID 22206623)
- Folic Acid inhibits the reaction [1,2-Dimethylhydrazine results in increased expression of ABCF1 mRNA] (PMID 22206623)
- Folic Acid inhibits the reaction [1,2-Dimethylhydrazine results in increased expression of ABCF2 mRNA] (PMID 22206623)
- Folic Acid inhibits the reaction [1,2-Dimethylhydrazine results in decreased expression of ABCG4 mRNA] (PMID 22206623)
- [1,2-Dimethylhydrazine co-treated with Folic Acid] results in decreased expression of ABHD11 mRNA (PMID 22206623)
- [1,2-Dimethylhydrazine co-treated with Folic Acid] results in decreased expression of ABHD17A mRNA (PMID 22206623)
- [1,2-Dimethylhydrazine co-treated with Folic Acid] results in decreased expression of ABHD17B mRNA (PMID 22206623)
- [1,2-Dimethylhydrazine co-treated with Folic Acid] results in decreased expression of ABHD5 mRNA (PMID 22206623)
- Folic Acid inhibits the reaction [1,2-Dimethylhydrazine results in decreased expression of ABI2 mRNA] (PMID 22206623)
- Folic Acid inhibits the reaction [1,2-Dimethylhydrazine results in decreased expression of ABLIM2 mRNA] (PMID 22206623)
- [1,2-Dimethylhydrazine co-treated with Folic Acid] results in decreased expression of ABR mRNA (PMID 22206623)
- [1,2-Dimethylhydrazine co-treated with Folic Acid] results in decreased expression of ABRACL mRNA (PMID 22206623)
- [1,2-Dimethylhydrazine co-treated with Folic Acid] results in increased expression of ACAA1A mRNA (PMID 22206623)
- [1,2-Dimethylhydrazine co-treated with Folic Acid] results in decreased expression of ACAA2 mRNA (PMID 22206623)
- [1,2-Dimethylhydrazine co-treated with Folic Acid] results in increased expression of ACACB mRNA (PMID 22206623)
- [1,2-Dimethylhydrazine co-treated with Folic Acid] results in decreased expression of ACAD10 mRNA (PMID 22206623)
- [1,2-Dimethylhydrazine co-treated with Folic Acid] results in decreased expression of ACAD9 mRNA (PMID 22206623)
- [1,2-Dimethylhydrazine co-treated with Folic Acid] results in decreased expression of ACADL mRNA (PMID 22206623)
- [1,2-Dimethylhydrazine co-treated with Folic Acid] results in decreased expression of ACADM mRNA (PMID 22206623)
- Folic Acid inhibits the reaction [1,2-Dimethylhydrazine results in increased expression of ACADS mRNA] (PMID 22206623)
- [1,2-Dimethylhydrazine co-treated with Folic Acid] results in increased expression of ACAP3 mRNA (PMID 22206623)
- [1,2-Dimethylhydrazine co-treated with Folic Acid] results in decreased expression of ACAT1 mRNA (PMID 22206623)
- [1,2-Dimethylhydrazine co-treated with Folic Acid] results in decreased expression of ACAT2 mRNA (PMID 22206623)
- Folic Acid inhibits the reaction [1,2-Dimethylhydrazine results in decreased expression of ACBD3 mRNA] (PMID 22206623)
- [1,2-Dimethylhydrazine co-treated with Folic Acid] results in decreased expression of ACBD4 mRNA (PMID 22206623)
- [1,2-Dimethylhydrazine co-treated with Folic Acid] results in decreased expression of ACBD6 mRNA (PMID 22206623)
- Folic Acid inhibits the reaction [1,2-Dimethylhydrazine results in decreased expression of ACE mRNA] (PMID 22206623)
- [1,2-Dimethylhydrazine co-treated with Folic Acid] results in decreased expression of ACER3 mRNA (PMID 22206623)
- Folic Acid inhibits the reaction [1,2-Dimethylhydrazine results in increased expression of ACLY mRNA] (PMID 22206623)
- [1,2-Dimethylhydrazine co-treated with Folic Acid] results in decreased expression of ACO2 mRNA (PMID 22206623)
- [1,2-Dimethylhydrazine co-treated with Folic Acid] results in increased expression of ACOT11 mRNA (PMID 22206623)
- [1,2-Dimethylhydrazine co-treated with Folic Acid] results in decreased expression of ACOT13 mRNA (PMID 22206623)
- [1,2-Dimethylhydrazine co-treated with Folic Acid] results in decreased expression of ACOT7 mRNA (PMID 22206623)
- [1,2-Dimethylhydrazine co-treated with Folic Acid] results in decreased expression of ACOT8 mRNA (PMID 22206623)
- [1,2-Dimethylhydrazine co-treated with Folic Acid] results in decreased expression of ACOT9 mRNA (PMID 22206623)
- [1,2-Dimethylhydrazine co-treated with Folic Acid] results in increased expression of ACOX1 mRNA (PMID 22206623)
- [1,2-Dimethylhydrazine co-treated with Folic Acid] results in decreased expression of ACOX3 mRNA (PMID 22206623)
- Folic Acid inhibits the reaction [1,2-Dimethylhydrazine results in increased expression of ACP2 mRNA] (PMID 22206623)
- [1,2-Dimethylhydrazine co-treated with Folic Acid] results in decreased expression of ACP6 mRNA (PMID 22206623)
- [1,2-Dimethylhydrazine co-treated with Folic Acid] results in decreased expression of ACSF2 mRNA (PMID 22206623)
- Folic Acid inhibits the reaction [1,2-Dimethylhydrazine results in increased expression of ACSL5 mRNA] (PMID 22206623)
- [1,2-Dimethylhydrazine co-treated with Folic Acid] results in decreased expression of ACSM3 mRNA (PMID 22206623)
- [1,2-Dimethylhydrazine co-treated with Folic Acid] results in decreased expression of ACSS1 mRNA (PMID 22206623)
- [1,2-Dimethylhydrazine co-treated with Folic Acid] results in decreased expression of ACSS2 mRNA (PMID 22206623)
- Folic Acid inhibits the reaction [1,2-Dimethylhydrazine results in increased expression of ACTA1 mRNA] (PMID 22206623)
- [1,2-Dimethylhydrazine co-treated with Folic Acid] results in increased expression of ACTA2 mRNA (PMID 22206623)
- Folic Acid inhibits the reaction [1,2-Dimethylhydrazine results in increased expression of ACTG1 mRNA] (PMID 22206623)
- [1,2-Dimethylhydrazine co-treated with Folic Acid] results in increased expression of ACTG2 mRNA (PMID 22206623)
- Folic Acid inhibits the reaction [1,2-Dimethylhydrazine results in increased expression of ACTL6A mRNA] (PMID 22206623)
- Folic Acid inhibits the reaction [1,2-Dimethylhydrazine results in increased expression of ACTN1 mRNA] (PMID 22206623)
- [1,2-Dimethylhydrazine co-treated with Folic Acid] results in decreased expression of ACTR10 mRNA (PMID 22206623)
- [1,2-Dimethylhydrazine co-treated with Folic Acid] results in decreased expression of ACTR1A mRNA (PMID 22206623)
- [1,2-Dimethylhydrazine co-treated with Folic Acid] results in decreased expression of ACTR2 mRNA (PMID 22206623)
- [1,2-Dimethylhydrazine co-treated with Folic Acid] results in decreased expression of ACTR3 mRNA (PMID 22206623)
- [1,2-Dimethylhydrazine co-treated with Folic Acid] results in decreased expression of ACTR6 mRNA (PMID 22206623)
- [1,2-Dimethylhydrazine co-treated with Folic Acid] results in increased expression of ACTR8 mRNA (PMID 22206623)
- [1,2-Dimethylhydrazine co-treated with Folic Acid] results in decreased expression of ACVR1B mRNA (PMID 22206623)
- [1,2-Dimethylhydrazine co-treated with Folic Acid] results in decreased expression of ACY3 mRNA (PMID 22206623)
- [1,2-Dimethylhydrazine co-treated with Folic Acid] results in decreased expression of ADAL mRNA (PMID 22206623)
- Folic Acid inhibits the reaction [1,2-Dimethylhydrazine results in decreased expression of ADAM11 mRNA] (PMID 22206623)
- [1,2-Dimethylhydrazine co-treated with Folic Acid] results in decreased expression of ADAM9 mRNA (PMID 22206623)
- [1,2-Dimethylhydrazine co-treated with Folic Acid] results in decreased expression of ADAMDEC1 mRNA (PMID 22206623)
- [1,2-Dimethylhydrazine co-treated with Folic Acid] results in increased expression of ADAP1 mRNA (PMID 22206623)
- [1,2-Dimethylhydrazine co-treated with Folic Acid] results in increased expression of ADARB1 mRNA (PMID 22206623)
- [1,2-Dimethylhydrazine co-treated with Folic Acid] results in decreased expression of ADCK1 mRNA (PMID 22206623)
- [1,2-Dimethylhydrazine co-treated with Folic Acid] results in decreased expression of ADCK2 mRNA (PMID 22206623)
- Folic Acid inhibits the reaction [1,2-Dimethylhydrazine results in increased expression of ADCY6 mRNA] (PMID 22206623)
- Folic Acid inhibits the reaction [1,2-Dimethylhydrazine results in increased expression of ADCY9 mRNA] (PMID 22206623)
- [1,2-Dimethylhydrazine co-treated with Folic Acid] results in decreased expression of ADGRA3 mRNA (PMID 22206623)
- [1,2-Dimethylhydrazine co-treated with Folic Acid] results in increased expression of ADGRB1 mRNA (PMID 22206623)
- [1,2-Dimethylhydrazine co-treated with Folic Acid] results in increased expression of ADGRE1 mRNA (PMID 22206623)
- [1,2-Dimethylhydrazine co-treated with Folic Acid] results in increased expression of ADGRG3 mRNA (PMID 22206623)
- [1,2-Dimethylhydrazine co-treated with Folic Acid] results in decreased expression of ADGRL1 mRNA (PMID 22206623)
- [1,2-Dimethylhydrazine co-treated with Folic Acid] results in decreased expression of ADH1 mRNA (PMID 22206623)
- [1,2-Dimethylhydrazine co-treated with Folic Acid] results in decreased expression of ADK mRNA (PMID 22206623)
- [1,2-Dimethylhydrazine co-treated with Folic Acid] results in increased expression of ADORA1 mRNA (PMID 22206623)
- Folic Acid inhibits the reaction [1,2-Dimethylhydrazine results in decreased expression of ADORA2A mRNA] (PMID 22206623)
- [1,2-Dimethylhydrazine co-treated with Folic Acid] results in decreased expression of ADPRH mRNA (PMID 22206623)
- Folic Acid inhibits the reaction [1,2-Dimethylhydrazine results in decreased expression of ADPRHL1 mRNA] (PMID 22206623)
- Folic Acid inhibits the reaction [1,2-Dimethylhydrazine results in increased expression of ADPRS mRNA] (PMID 22206623)
- [1,2-Dimethylhydrazine co-treated with Folic Acid] results in decreased expression of ADRA2A mRNA (PMID 22206623)
- Folic Acid inhibits the reaction [1,2-Dimethylhydrazine results in increased expression of ADSL mRNA] (PMID 22206623)
- [1,2-Dimethylhydrazine co-treated with Folic Acid] results in decreased expression of ADSS2 mRNA (PMID 22206623)
- [1,2-Dimethylhydrazine co-treated with Folic Acid] results in increased expression of AEN mRNA (PMID 22206623)
- Folic Acid inhibits the reaction [1,2-Dimethylhydrazine results in increased expression of AFAP1L1 mRNA] (PMID 22206623)
- [1,2-Dimethylhydrazine co-treated with Folic Acid] results in decreased expression of AFF1 mRNA (PMID 22206623)
- Folic Acid inhibits the reaction [1,2-Dimethylhydrazine results in increased expression of AFG3L1 mRNA] (PMID 22206623)
- [1,2-Dimethylhydrazine co-treated with Folic Acid] results in increased expression of AFG3L2 mRNA (PMID 22206623)
- [1,2-Dimethylhydrazine co-treated with Folic Acid] results in increased expression of AFTPH mRNA (PMID 22206623)
- Folic Acid inhibits the reaction [1,2-Dimethylhydrazine results in decreased expression of AGAP1 mRNA] (PMID 22206623)
- [1,2-Dimethylhydrazine co-treated with Folic Acid] results in increased expression of AGGF1 mRNA (PMID 22206623)
- Folic Acid inhibits the reaction [1,2-Dimethylhydrazine results in decreased expression of AGL mRNA] (PMID 22206623)
- [1,2-Dimethylhydrazine co-treated with Folic Acid] results in decreased expression of AGO2 mRNA (PMID 22206623)
- [1,2-Dimethylhydrazine co-treated with Folic Acid] results in decreased expression of AGPAT4 mRNA (PMID 22206623)
- [1,2-Dimethylhydrazine co-treated with Folic Acid] results in decreased expression of AGR2 mRNA (PMID 22206623)
- [1,2-Dimethylhydrazine co-treated with Folic Acid] results in decreased expression of AGRN mRNA (PMID 22206623)
- Folic Acid inhibits the reaction [1,2-Dimethylhydrazine results in decreased expression of AGTR1A mRNA] (PMID 22206623)
- [1,2-Dimethylhydrazine co-treated with Folic Acid] results in decreased expression of AHCY mRNA (PMID 22206623)
- [1,2-Dimethylhydrazine co-treated with Folic Acid] results in decreased expression of AHCYL1 mRNA (PMID 22206623)
- Folic Acid inhibits the reaction [1,2-Dimethylhydrazine results in increased expression of AHNAK mRNA] (PMID 22206623)
- [1,2-Dimethylhydrazine co-treated with Folic Acid] results in decreased expression of AHR mRNA (PMID 22206623)
- [1,2-Dimethylhydrazine co-treated with Folic Acid] results in decreased expression of AHSA1 mRNA (PMID 22206623)
- Folic Acid inhibits the reaction [1,2-Dimethylhydrazine results in increased expression of AIDA mRNA] (PMID 22206623)
- [1,2-Dimethylhydrazine co-treated with Folic Acid] results in increased expression of AIF1 mRNA (PMID 22206623)
- [1,2-Dimethylhydrazine co-treated with Folic Acid] results in decreased expression of AIMP1 mRNA (PMID 22206623)
- [1,2-Dimethylhydrazine co-treated with Folic Acid] results in increased expression of AK1 mRNA (PMID 22206623)
- [1,2-Dimethylhydrazine co-treated with Folic Acid] results in decreased expression of AK3 mRNA (PMID 22206623)
- [1,2-Dimethylhydrazine co-treated with Folic Acid] results in decreased expression of AK6 mRNA (PMID 22206623)
- Folic Acid inhibits the reaction [1,2-Dimethylhydrazine results in decreased expression of AKAP10 mRNA] (PMID 22206623)
- [1,2-Dimethylhydrazine co-treated with Folic Acid] results in decreased expression of AKAP12 mRNA (PMID 22206623)
- [1,2-Dimethylhydrazine co-treated with Folic Acid] results in decreased expression of AKIP1 mRNA (PMID 22206623)
- [1,2-Dimethylhydrazine co-treated with Folic Acid] results in decreased expression of AKIRIN1 mRNA (PMID 22206623)
- Folic Acid inhibits the reaction [1,2-Dimethylhydrazine results in increased expression of AKR1A1 mRNA] (PMID 22206623)
- Folic Acid inhibits the reaction [1,2-Dimethylhydrazine results in increased expression of AKR1B1 mRNA] (PMID 22206623)
- [1,2-Dimethylhydrazine co-treated with Folic Acid] results in decreased expression of AKR1B8 mRNA (PMID 22206623)
- [1,2-Dimethylhydrazine co-treated with Folic Acid] results in decreased expression of AKR1C12 mRNA (PMID 22206623)
- [1,2-Dimethylhydrazine co-treated with Folic Acid] results in decreased expression of AKR1C19 mRNA (PMID 22206623)
- Folic Acid inhibits the reaction [1,2-Dimethylhydrazine results in increased expression of AKR7A5 mRNA] (PMID 22206623)
- [1,2-Dimethylhydrazine co-treated with Folic Acid] results in increased expression of AKT1 mRNA (PMID 22206623)
- Carboplatin inhibits the reaction [1,2-Dimethylhydrazine results in increased phosphorylation of AKT1 protein] (PMID 33190582)
- Carboplatin promotes the reaction [Pulsatilla saponin A inhibits the reaction [1,2-Dimethylhydrazine results in increased phosphorylation of AKT1 protein]] (PMID 33190582)
- Pulsatilla saponin A inhibits the reaction [1,2-Dimethylhydrazine results in increased phosphorylation of AKT1 protein] (PMID 33190582)
- Pulsatilla saponin A promotes the reaction [Carboplatin inhibits the reaction [1,2-Dimethylhydrazine results in increased phosphorylation of AKT1 protein]] (PMID 33190582)
- Folic Acid inhibits the reaction [1,2-Dimethylhydrazine results in increased expression of AKTIP mRNA] (PMID 22206623)
- [1,2-Dimethylhydrazine co-treated with Folic Acid] results in decreased expression of ALAD mRNA (PMID 22206623)
- [1,2-Dimethylhydrazine co-treated with Folic Acid] results in decreased expression of ALAS1 mRNA (PMID 22206623)
- [1,2-Dimethylhydrazine co-treated with Folic Acid] results in decreased expression of ALDH1A1 mRNA (PMID 22206623)
- Folic Acid inhibits the reaction [1,2-Dimethylhydrazine results in increased expression of ALDH1A3 mRNA] (PMID 22206623)
- Folic Acid inhibits the reaction [1,2-Dimethylhydrazine results in increased expression of ALDH1B1 mRNA] (PMID 22206623)
- Folic Acid inhibits the reaction [1,2-Dimethylhydrazine results in increased expression of ALDH2 mRNA] (PMID 22206623)
- [1,2-Dimethylhydrazine co-treated with Folic Acid] results in decreased expression of ALDH3B1 mRNA (PMID 22206623)
- Folic Acid inhibits the reaction [1,2-Dimethylhydrazine results in decreased expression of ALDH4A1 mRNA] (PMID 22206623)
- [1,2-Dimethylhydrazine co-treated with Folic Acid] results in decreased expression of ALDH5A1 mRNA (PMID 22206623)
- [1,2-Dimethylhydrazine co-treated with Folic Acid] results in decreased expression of ALDH6A1 mRNA (PMID 22206623)
- [1,2-Dimethylhydrazine co-treated with Folic Acid] results in decreased expression of ALG1 mRNA (PMID 22206623)
- [1,2-Dimethylhydrazine co-treated with Folic Acid] results in decreased expression of ALG14 mRNA (PMID 22206623)
- [1,2-Dimethylhydrazine co-treated with Folic Acid] results in decreased expression of ALG2 mRNA (PMID 22206623)
- [1,2-Dimethylhydrazine co-treated with Folic Acid] results in decreased expression of ALG5 mRNA (PMID 22206623)
- [1,2-Dimethylhydrazine co-treated with Folic Acid] results in decreased expression of ALG9 mRNA (PMID 22206623)
- [1,2-Dimethylhydrazine co-treated with Folic Acid] results in increased expression of ALOX12B mRNA (PMID 22206623)
- [1,2-Dimethylhydrazine co-treated with Folic Acid] results in decreased expression of ALOX5AP mRNA (PMID 22206623)
- Folic Acid inhibits the reaction [1,2-Dimethylhydrazine results in decreased expression of ALX4 mRNA] (PMID 22206623)
- [1,2-Dimethylhydrazine co-treated with Folic Acid] results in decreased expression of ALYREF mRNA (PMID 22206623)
- Folic Acid inhibits the reaction [1,2-Dimethylhydrazine results in increased expression of ALYREF2 mRNA] (PMID 22206623)
- [1,2-Dimethylhydrazine co-treated with Folic Acid] results in decreased expression of AMACR mRNA (PMID 22206623)
- [1,2-Dimethylhydrazine co-treated with Folic Acid] results in decreased expression of AMD2 mRNA (PMID 22206623)
- [1,2-Dimethylhydrazine co-treated with Folic Acid] results in decreased expression of AMDHD2 mRNA (PMID 22206623)
- [1,2-Dimethylhydrazine co-treated with Folic Acid] results in increased expression of AMER1 mRNA (PMID 22206623)
- Folic Acid inhibits the reaction [1,2-Dimethylhydrazine results in increased expression of AMIGO3 mRNA] (PMID 22206623)
- [1,2-Dimethylhydrazine co-treated with Folic Acid] results in decreased expression of AMMECR1L mRNA (PMID 22206623)
- Folic Acid inhibits the reaction [1,2-Dimethylhydrazine results in decreased expression of AMN1 mRNA] (PMID 22206623)
- [1,2-Dimethylhydrazine co-treated with Folic Acid] results in increased expression of AMOT mRNA (PMID 22206623)
- [1,2-Dimethylhydrazine co-treated with Folic Acid] results in decreased expression of AMPD2 mRNA (PMID 22206623)
- [1,2-Dimethylhydrazine co-treated with Folic Acid] results in increased expression of AMPH mRNA (PMID 22206623)
- [1,2-Dimethylhydrazine co-treated with Folic Acid] results in decreased expression of AMZ2 mRNA (PMID 22206623)
- Folic Acid inhibits the reaction [1,2-Dimethylhydrazine results in decreased expression of ANAPC1 mRNA] (PMID 22206623)
- [1,2-Dimethylhydrazine co-treated with Folic Acid] results in decreased expression of ANAPC11 mRNA (PMID 22206623)
- [1,2-Dimethylhydrazine co-treated with Folic Acid] results in decreased expression of ANAPC13 mRNA (PMID 22206623)
- [1,2-Dimethylhydrazine co-treated with Folic Acid] results in decreased expression of ANAPC16 mRNA (PMID 22206623)
- [1,2-Dimethylhydrazine co-treated with Folic Acid] results in increased expression of ANAPC2 mRNA (PMID 22206623)
- Folic Acid inhibits the reaction [1,2-Dimethylhydrazine results in increased expression of ANAPC5 mRNA] (PMID 22206623)
- [1,2-Dimethylhydrazine co-treated with Folic Acid] results in decreased expression of ANAPC7 mRNA (PMID 22206623)
- [1,2-Dimethylhydrazine co-treated with Folic Acid] results in decreased expression of ANK mRNA (PMID 22206623)
- [1,2-Dimethylhydrazine co-treated with Folic Acid] results in decreased expression of ANKHD1 mRNA (PMID 22206623)
- [1,2-Dimethylhydrazine co-treated with Folic Acid] results in decreased expression of ANKRA2 mRNA (PMID 22206623)
- [1,2-Dimethylhydrazine co-treated with Folic Acid] results in decreased expression of ANKRD10 mRNA (PMID 22206623)
- Folic Acid inhibits the reaction [1,2-Dimethylhydrazine results in increased expression of ANKRD13B mRNA] (PMID 22206623)
- Folic Acid inhibits the reaction [1,2-Dimethylhydrazine results in decreased expression of ANKRD24 mRNA] (PMID 22206623)
- [1,2-Dimethylhydrazine co-treated with Folic Acid] results in increased expression of ANKRD27 mRNA (PMID 22206623)
- [1,2-Dimethylhydrazine co-treated with Folic Acid] results in decreased expression of ANKRD39 mRNA (PMID 22206623)
- [1,2-Dimethylhydrazine co-treated with Folic Acid] results in decreased expression of ANKRD40 mRNA (PMID 22206623)
- Folic Acid inhibits the reaction [1,2-Dimethylhydrazine results in decreased expression of ANKRD44 mRNA] (PMID 22206623)
- Folic Acid inhibits the reaction [1,2-Dimethylhydrazine results in decreased expression of ANKRD45 mRNA] (PMID 22206623)
- [1,2-Dimethylhydrazine co-treated with Folic Acid] results in decreased expression of ANKRD50 mRNA (PMID 22206623)
- [1,2-Dimethylhydrazine co-treated with Folic Acid] results in decreased expression of ANKS1 mRNA (PMID 22206623)
- [1,2-Dimethylhydrazine co-treated with Folic Acid] results in decreased expression of ANO10 mRNA (PMID 22206623)
- [1,2-Dimethylhydrazine co-treated with Folic Acid] results in increased expression of ANP32A mRNA (PMID 22206623)
- [1,2-Dimethylhydrazine co-treated with Folic Acid] results in decreased expression of ANP32B mRNA (PMID 22206623)
- [1,2-Dimethylhydrazine co-treated with Folic Acid] results in decreased expression of ANPEP mRNA (PMID 22206623)
- [1,2-Dimethylhydrazine co-treated with Folic Acid] results in decreased expression of ANTKMT mRNA (PMID 22206623)
- [1,2-Dimethylhydrazine co-treated with Folic Acid] results in decreased expression of ANTXR2 mRNA (PMID 22206623)
- [1,2-Dimethylhydrazine co-treated with Folic Acid] results in decreased expression of ANXA1 mRNA (PMID 22206623)
- [1,2-Dimethylhydrazine co-treated with Folic Acid] results in decreased expression of ANXA11 mRNA (PMID 22206623)
- [1,2-Dimethylhydrazine co-treated with Folic Acid] results in decreased expression of ANXA3 mRNA (PMID 22206623)
- [1,2-Dimethylhydrazine co-treated with Folic Acid] results in decreased expression of ANXA4 mRNA (PMID 22206623)
- [1,2-Dimethylhydrazine co-treated with Folic Acid] results in decreased expression of ANXA5 mRNA (PMID 22206623)
- Folic Acid inhibits the reaction [1,2-Dimethylhydrazine results in increased expression of ANXA7 mRNA] (PMID 22206623)
- Folic Acid inhibits the reaction [1,2-Dimethylhydrazine results in increased expression of ANXA8 mRNA] (PMID 22206623)
- Folic Acid inhibits the reaction [1,2-Dimethylhydrazine results in increased expression of AOC1 mRNA] (PMID 22206623)
- Folic Acid inhibits the reaction [1,2-Dimethylhydrazine results in increased expression of AOPEP mRNA] (PMID 22206623)
- [1,2-Dimethylhydrazine co-treated with Folic Acid] results in decreased expression of AP1S3 mRNA (PMID 22206623)
- [1,2-Dimethylhydrazine co-treated with Folic Acid] results in increased expression of AP2A1 mRNA (PMID 22206623)
- Folic Acid inhibits the reaction [1,2-Dimethylhydrazine results in increased expression of AP2A2 mRNA] (PMID 22206623)
- [1,2-Dimethylhydrazine co-treated with Folic Acid] results in decreased expression of AP2B1 mRNA (PMID 22206623)
- [1,2-Dimethylhydrazine co-treated with Folic Acid] results in decreased expression of AP2M1 mRNA (PMID 22206623)
- Folic Acid inhibits the reaction [1,2-Dimethylhydrazine results in increased expression of AP2S1 mRNA] (PMID 22206623)
- [1,2-Dimethylhydrazine co-treated with Folic Acid] results in decreased expression of AP3B1 mRNA (PMID 22206623)
